CellML model: Guyton Model: non_muscle_O2_delivery

Publication: PMID 4334846

This CellML model has not been validated. The equations in this file may contain errors and the output from the model may not conform to the results from the MODSIM program. Due to the differences between procedural code (in this case C-code) and declarative languages (CellML), some aspects of the original model were not able to be encapsulated by the CellML model (such as the damping of variables). Work is underway to fix these omissions and validate the CellML model. We also anticipate that many of these problems will be fixed when the CellML 1.0 models are combined in a CellML 1.1 format.
Arthur Guyton (1919-2003) was an American physiologist who became famous for his 1950s experiments in which he studied the physiology of cardiac output and its relationship with the peripheral circulation. The results of these experiments challenged the conventional wisdom that it was the heart itself that controlled cardiac output. Instead Guyton demonstrated that it was the need of the body tissues for oxygen which was the real regulator of cardiac output. The "Guyton Curves" describe the relationship between right atrial pressures and cardiac output, and they form a foundation for understanding the physiology of circulation.
The Guyton model of fluid, electrolyte, and circulatory regulation is an extensive mathematical model of human circulatory physiology, capable of simulating a variety of experimental conditions, and contains a number of linked subsystems relating to circulation and its neuroendocrine control.
This is a CellML translation of the Guyton model of the regulation of the circulatory system. The complete model consists of separate modules each of which characterise a separate physiological subsystems. The Circulation Dynamics is the primary system, to which other modules/blocks are connected. The other modules characterise the dynamics of the kidney, electrolytes and cell water, thirst and drinking, hormone regulation, autonomic regulation, cardiovascular system etc, and these feedback on the central circulation model. The CellML code in these modules is based on the C code from the programme C-MODSIM created by Dr Jean-Pierre Montani.
The tissues of the body are divided into non-muscle tissues and muscle tissues, and the delivery of oxygen to each one of these is calculated separately. The principal reason for this separation is that during muscle activity, the delivery of oxygen to the muscles increases tremendously and correspondingly affects the blood flow through the muscles. This particular CellML model describes the delivery of oxygen to the non-muscle tissues, and several aspects of local cellular usage of oxygen are also calculated.
There are several publications referring to the Guyton model. One of these papers is cited below:
Circulation: Overall Regulation, A.C. Guyton, T.G. Coleman, and H.J. Granger, 1972, Annual Review of Physiology , 34, 13-44. (A PDF version of the article are available to journal subscribers on the Annual Review of Physiology website.) PubMed ID: 4334846

Component non_muscle_O2_delivery
  values: BFN = 2.79521, OVA = 204.497, HM = 40.0381, AOM = 1.00002
Component NM_O2_blood_supply
  O2ARTN = OVA * BFN
Component NM_venous_O2_content
  values: OSV = 0.694163
  OSV_new = (O2ARTN - DOB) / (HM * 5.25 * BFN)
  d(OSV)/dtime = OSV_new
  POV = OSV * 57.14
Component O2_consumption_by_NM_tissue
  P1O = {35 if POT > 35; otherwise POT}
  MO2 = AOM * O2M * (1 - (35.0001 - P1O)^3 / 42875)
Component delivery_of_O2_to_NM_tissues
  DOB = (POV - POT) * 12.857 * BFN
Component volume_of_O2_in_NM_tissue
  values: QO2T = 72.2362
  DO2N1 = DOB - MO2
  DO2N = {DO2N1 * 0.1 if QO2 < 6 and DO2N1 < 0; otherwise DO2N1}
  d(QO2T)/dtime = DO2N
  QO2 = {0 if QO2T < 0; otherwise QO2T}
Component pressure_of_O2_in_NM_tissue_cells
  POT = QO2 * 0.48611
Component parameter_values
  values: O2M = 164